Reaction: Strictosamide = camptothecin
Not balanced or not checked.
Compounds:
- Strictosamide (MNXM12961; chebi:80684), C26H30N2O8, charge 0, SMILES C=C[C@H]1[C@H](O[C@@H]2O[C@H](CO)[C@@H](O)[C@H](O)[C@H]2O)OC=C2C(=O)N3CCC4=C(NC5=CC=CC=C54)[C@@H]3C[C@H]21
- camptothecin (MNXM8363; chebi:27656), C20H16N2O4, charge 0, SMILES CC[C@@]1(O)C(=O)OCC2=C1C=C1C3=NC4=C(C=CC=C4)C=C3CN1C2=O

The same reaction in each source database:
- ModelSEED: Strictosamide = Camptothecin

Names: RXN-10864.c

Source identifiers: ModelSEED rxn21166
MetaNetX MNXR175854
